# The Malonate Uptake (MatC) Family (Formerly UIT1) (TC 2.A.101)

Transporter Classification Database family. Class 2: Electrochemical Potential-driven Transporters; subclass 2.A: Porters (uniporters, symporters, antiporters). Superfamily: IT Superfamily. 3 transport systems.

2.A.101.1.1  Putative transporter, FkbF
  Example: FkbF of Streptomyces hygroscopicus var. ascomyceticus (Q9KIE8) [Bacteria]
  Protein: Q9KIE8 - FkbF - Streptomyces hygroscopicus subsp. ascomyceticus - 11 TMS - Cell membrane / Multi-pass membrane protein
  PMIDs: 10863099
  Pfam: PF03600, PF07158

2.A.101.1.2  The putative malonate uptake porter, MatC (An and Kim, 1998) (distantly related to members of the DASS family (2.A.47))
  Example: MatC of Rhizobium leguminosarum bv trifolii (C6B3K0) [Bacteria]
  Substrates: malonate ester
  Protein: C6B3K0 - Dicarboxylate carrier MatC domain protein - Rhizobium leguminosarum bv. trifolii (strain WSM1325) - 11 TMS
  Pfam: PF03600, PF07158

2.A.101.1.3  
  Protein: SES25808.1